Reaction: NADH:ferrileghemoglobin oxidoreductase
KEGG reaction R00101

Equation
NADH + 2 Ferrileghemoglobin <=> NAD+ + 2 Ferroleghemoglobin + H+

Compounds
- NAD+ (C00003, C21H28N7O14P2)
- NADH (C00004, C21H29N7O14P2)
- H+ (C00080, H)
- Ferrileghemoglobin (C02683)
- Ferroleghemoglobin (C02685)

Substrate-product pairs
- NAD+ / NADH (RC00001)

Enzymes
- leghemoglobin reductase (EC 1.6.2.6)

Comment
- NADPH (see R00109)

Cross-references
- RHEA: 16164
